Butanoate metabolism ( Butanoate metabolism )

Organism: Homo sapiens
Source: INOH (Pathway Commons 12) IEV_0001427

Sub-pathways:
- (S)-3-Hydroxy-3-methyl-glutaryl-CoA = Acetyl-CoA + Acetoacetic acid ( Butanoate metabolism ) (followed by: ; )
- NAD+ + (R)-3-Hydroxy-butanoic acid = NADH + Acetoacetic acid ( Butanoate metabolism ) (followed by: )
- Succinyl-CoA + Acetoacetic acid = Succinic acid + Acetoacetyl-CoA ( Butanoate metabolism )
- Butanoyl-CoA + Acceptor = Crotonoyl-CoA + Reduced acceptor ( Butanoate metabolism )
- 2 Acetyl-CoA = CoA + Acetoacetyl-CoA ( Butanoate metabolism )
- NAD+ + (S)-3-Hydroxy-butanoyl-CoA = NADH + Acetoacetyl-CoA ( Butanoate metabolism )
- (S)-3-Hydroxy-butanoyl-CoA = Crotonoyl-CoA + H2O ( Butanoate metabolism )

Steps, following the curated links (steps without a link are placed after those that make their inputs):

Step 1: Transference
Reaction: (S)-3-Hydroxy-3-methyl-glutaryl-CoA + CoA → Acetyl-CoA + Acetoacetyl-CoA + H2O
Compartment: cell
Enzyme or catalyst: HMGCS1 | HMGCS2
Where:
  (S)-3-Hydroxy-3-methyl-glutaryl-CoA = (3S)-3-hydroxy-3-methylglutaryl-CoA
  CoA = coenzyme A

Step 2: Ligation
Reaction: CoA + ATP + Acetoacetic acid → Acetoacetyl-CoA + Pyrophosphate + AMP
Compartment: cell
Enzyme or catalyst: AACS

Step 3: Ligation
Reaction: CoA + Butanoic acid + ATP → Butanoyl-CoA + Pyrophosphate + AMP
Compartment: cell
Enzyme or catalyst: BUCS1 (ACSM1)
Where:
  Butanoyl-CoA = butyryl-CoA

Members (sub-pathways included) (15): AACS, ACADS, ACAT1, ACAT2, ACSM1, BDH1, ECHS1, EHHADH, HADH, HADHA, HMGCL, HMGCS1, HMGCS2, HSD17B10, OXCT1